Reaction: N-demethyllincomycin (MNXM1106677) [side 1] + H(+) (MNXM1) [side 2] + ADP (MNXM40333) [side 2] + phosphate (MNXM9) [side 2] = N-demethyllincomycin (MNXM1106677) [side 2] + ATP (MNXM3) [side 2] + H2O (WATER) [side 2]
Mass and charge balanced. Transport between compartments.
Compounds:
- N-demethyllincomycin (MNXM1106677; metacycM:CPD-13897), C17H33N2O6S, charge 1, SMILES CCC[C@H]1C[NH2+][C@H](C(=O)N[C@@H]([C@H]2O[C@H](SC)[C@H](O)[C@@H](O)[C@H]2O)[C@@H](C)O)C1
- H(+) (MNXM1; mnx:PROTON), H, charge 1, SMILES [H+]
- ADP (MNXM40333; chebi:456216), C10H12N5O10P2, charge -3, SMILES NC1=NC=NC2=C1N=CN2[C@@H]1O[C@H](COP(=O)([O-])OP(=O)([O-])[O-])[C@@H](O)[C@H]1O
- phosphate (MNXM9; chebi:43474), HO4P, charge -2, SMILES [H]OP(=O)([O-])[O-]
- ATP (MNXM3; chebi:30616), C10H12N5O13P3, charge -4, SMILES NC1=NC=NC2=C1N=CN2[C@@H]1O[C@H](COP(=O)([O-])OP(=O)([O-])OP(=O)([O-])[O-])[C@@H](O)[C@H]1O
- H2O (WATER; mnx:WATER), H2O, charge 0, SMILES [H]O[H]

The same reaction in each source database:
- ModelSEED: H2O [inside] + ATP [inside] + N-demethyllincomycin [inside] = ADP [inside] + Phosphate [inside] + H+ [inside] + N-demethyllincomycin [outside]

Names: xenobiotic-transporting ATPase; 3.6.3.44-RXN.ce.metaexp.CPD-13897_CPD-13897; ATP phosphohydrolase (steroid-exporting); ATP phosphohydrolase (xenobiotic-exporting); MDR protein; P-glycoprotein; PDR protein; multidrug-resistance protein; pleiotropic-drug-resistance protein; steroid-transporting ATPase
EC numbers: 3.6.3.44 (Transferred entry: 7.6.2.2)
Source identifiers: ModelSEED rxn18779
MetaNetX MNXR175082
